Drug: Donepezil (JAN/INN)
KEGG drug D07869
Also called: Donaz (TN); Allydone (TN)

[Properties]
Formula: C24H29NO3
Exact mass: 379.2147
Mol weight: 379.49

[Efficacy]
Dementia therapeutic agent, Acetylcholinesterase inhibitor

[Targets]
ACHE

[Pathways of the targets]
Glycerophospholipid metabolism (hsa00564)
Cholinergic synapse (hsa04725)

[Metabolism]
Enzyme: CYP3A4; CYP2D6

[Class]
Neuropsychiatric agent
DG01595  Cholinesterase inhibitor
DG01593  Acetylcholinesterase inhibitor
DG01968  Antidementia agent
Metabolizing enzyme substrate
DG01644  CYP2D6 substrate
DG01633  CYP3A/CYP3A4 substrate
DG02913  CYP3A4 substrate

[Classification]
Anatomical Therapeutic Chemical (ATC) classification > N NERVOUS SYSTEM > N06 PSYCHOANALEPTICS > N06D ANTI-DEMENTIA DRUGS > N06DA Anticholinesterases > N06DA02 Donepezil
Therapeutic category of drugs in Japan > 1  Agents affecting nervous system and sensory organs > 11  Agents affecting central nervous system > 119  Miscellaneous > 1190  Miscellaneous
Drug groups > Neuropsychiatric agent > DG01595  Cholinesterase inhibitor > DG01593  Acetylcholinesterase inhibitor > DG00983  Donepezil
Drug groups > Neuropsychiatric agent > DG01968  Antidementia agent > DG00983  Donepezil
Drug groups > Metabolizing enzyme substrate > DG01644  CYP2D6 substrate > DG00983  Donepezil
Drug groups > Metabolizing enzyme substrate > DG01633  CYP3A/CYP3A4 substrate > DG02913  CYP3A4 substrate > DG00983  Donepezil
Target-based classification of drugs > Enzymes > Hydrolases (EC3) > Carboxylic-ester hydrolases > ACHE
New drug approvals in Japan [br08318.html] > Drugs with new active ingredients
Drug metabolizing enzymes and transporters [br08309.html] > Drug metabolizing enzymes

[Comment]
Therapeutic category: 1190
ATC code: N06DA02
Chemical structure group: DG00983
Product (DG00983): D07869<JP> D00670<JP/US>
Product (mixture): D11387<US>

[Cross-references]
CAS: 120014-06-4
PubChem: 96024565
ChEBI: 53289
LigandBox: D07869
J-GLOBAL: J549.465F
